Organism: Streptococcus pyogenes serotype M28 (strain MGAS6180)

Member: Formate--tetrahydrofolate ligase 1, gene fhs1 (M28_Spy0899), UniProt Q48TE8, EC 6.3.4.3
  (6S)-5,6,7,8-tetrahydrofolate + formate + ATP = (6R)-10-formyltetrahydrofolate + ADP + phosphate [RHEA:20221]
  Evidence for the pathway: by sequence model
Member: Formate--tetrahydrofolate ligase 2, gene fhs2 (M28_Spy1758), UniProt Q48QZ2, EC 6.3.4.3
  (6S)-5,6,7,8-tetrahydrofolate + formate + ATP = (6R)-10-formyltetrahydrofolate + ADP + phosphate [RHEA:20221]
  Evidence for the pathway: by sequence model
Member: Bifunctional protein FolD, gene folD (M28_Spy1173), UniProt Q48SM7, EC 1.5.1.5, 3.5.4.9
  (6R)-5,10-methylene-5,6,7,8-tetrahydrofolate + NADP(+) = (6R)-5,10-methenyltetrahydrofolate + NADPH [RHEA:22812]
  (6R)-5,10-methenyltetrahydrofolate + H2O = (6R)-10-formyltetrahydrofolate + H(+) [RHEA:23700]
  Evidence for the pathway: by sequence model
Member: Serine hydroxymethyltransferase, gene glyA (M28_Spy0841), UniProt Q48TK6, EC 2.1.2.1
  (6R)-5,10-methylene-5,6,7,8-tetrahydrofolate + glycine + H2O = (6S)-5,6,7,8-tetrahydrofolate + L-serine [RHEA:15481]
  Cofactors: pyridoxal 5'-phosphate
  Location: Cytoplasm
  Evidence for the pathway: by sequence model

Pathway: tetrahydrofolate interconversion (one-carbon metabolism) in Streptococcus pyogenes serotype M28 (strain MGAS6180).
